IKBKE
Organism: Homo sapiens
Identifier: Q14164
Protein name: Inhibitor of nuclear factor kappa-B kinase subunit epsilon

Regulation collected from pathway and interaction resources:
- MAVS (Mitochondrial antiviral-signaling protein) activates (majority of sources) or inhibits IKBKE [BioGRID, HINT, InnateDB, IntAct, Macrophage, SIGNOR, SPIKE; PMID 36056146, 16177806, 17020950, 18207245, 19153231, 19546225, 21903422, 24706939, 19380491, 21200404, 12702806, 15210742, 15210743, 16127453, 16306936, 16858409, 17327220, 17468758, 25636800, 17145710]
- TBK1 (Serine/threonine-protein kinase TBK1) activates IKBKE [HINT, IntAct, KEGG, Macrophage, SIGNOR, SPIKE, Sparser, Wang; PMID 17599067, 21903422, 25939384, 29251827, 12702806, 15210742, 15210743, 16127453, 16177806, 16306936, 16858409, 17327220, 17468758, 23333767, 18353649]
- RIGI (Antiviral innate immune response receptor RIG-I) activates (majority of sources) or inhibits IKBKE [InnateDB, Macrophage; PMID 16281057, 23950712, 12702806, 15210742, 15210743, 16127453, 16177806, 16306936, 16858409, 17020950, 17327220, 17468758]
- TANK (TRAF family member-associated NF-kappa-B activator) activates IKBKE [HINT, HPRD, InnateDB, IntAct, KEGG, Lit-BM-17, Macrophage, SPIKE; PMID 10759890, 12133833, 17568778, 21931555, 25852190, 33961781, 21212807, 17823124, 23007157, 15210742, 16127453]
- TRAF3 (TNF receptor-associated factor 3) activates IKBKE [HINT, InnateDB, KEGG, Macrophage, Wang; PMID 16306936, 34084167, 24763515, 12702806, 15210742, 15210743, 16127453, 16177806, 16858409, 17327220, 17468758]
- IFIH1 (Interferon-induced helicase C domain-containing protein 1) activates (majority of sources) or inhibits IKBKE [Macrophage; PMID 12702806, 15210742, 15210743, 16127453, 16177806, 16306936, 16858409, 17020950]
- IKBKE (Inhibitor of nuclear factor kappa-B kinase subunit epsilon) activates IKBKE [HINT, InnateDB, NetPath, PhosphoSite, SIGNOR, iPTMnet, phosphoELM; PMID 14743216, 17003035, 10421793, 19481526, 24882218]
- TICAM1 (TIR domain-containing adapter molecule 1) activates IKBKE [Cui2007, HPRD, InnateDB, SPIKE, Wang; PMID 12692549, 14739303, 16281057, 16410796]
- IKBKB (Inhibitor of nuclear factor kappa-B kinase subunit beta) acts on IKBKE [HINT, InnateDB, REACH, Sparser, dbPTM, iPTMnet; PMID 21138416, 9914500, 29125880]
- CHUK (Inhibitor of nuclear factor kappa-B kinase subunit alpha) acts on IKBKE [HINT, InnateDB, PhosphoPoint, iPTMnet; PMID 21138416, 9914500]
- EGFR (Epidermal growth factor receptor) activates IKBKE [PhosphoSite, REACH, RLIMS-P, SIGNOR, Sparser; PMID 27287717, 31733040]
- STING1 (Stimulator of interferon genes protein) activates IKBKE [HINT, InnateDB, Wang; PMID 18818105, 19433799]
- TNFAIP3 (Tumor necrosis factor alpha-induced protein 3) inhibits IKBKE [InnateDB, SPIKE; PMID 15661910, 18353649]
- DHX58 (ATP-dependent RNA helicase DHX58) inhibits IKBKE [Macrophage; PMID 17020950]
- MIR155HG (HSPA8-interacting micropeptide miPEP155) inhibits IKBKE [SPIKE; PMID 17911593]
- MOV10 (RNA helicase MOV-10) activates IKBKE [SIGNOR; PMID 27016603]
- PPM1A (Protein phosphatase 1A) inhibits IKBKE [SIGNOR; PMID 27419230]
- SIKE1 (Suppressor of IKBKE 1) inhibits IKBKE [HPRD, InnateDB, KEGG, Wang; PMID 16281057]
- ZBP1 (Z-DNA-binding protein 1) activates IKBKE [KEGG, SPIKE, Wang; PMID 17353931]
- Signalling regulators without a cited paper, each activates IKBKE: CAP1, LRRC7, TOR1AIP1 [KEGG]; MAP4K4 [Wang]
- AR (Androgen receptor) regulates transcription of IKBKE [HTRIdb; PMID 20610535]
- FOXP3 (Forkhead box protein P3) regulates transcription of IKBKE [HTRIdb; PMID 20554955]
- NFKB1 complex induces transcription of IKBKE [ExTRI, NTNU.Curated; PMID 15939554]
- NFKB1+NFKB2 complex induces transcription of IKBKE [ExTRI, NTNU.Curated; PMID 15939554]
- NFKB1+REL complex induces transcription of IKBKE [ExTRI, NTNU.Curated; PMID 15939554]
- NFKB1+RELA complex induces transcription of IKBKE [ExTRI, NTNU.Curated; PMID 15939554]
- NFKB1+RELB complex induces transcription of IKBKE [ExTRI, NTNU.Curated; PMID 15939554]
- NFKB2 complex induces transcription of IKBKE [ExTRI, NTNU.Curated; PMID 15939554]
- NFKB2+REL complex induces transcription of IKBKE [ExTRI, NTNU.Curated; PMID 15939554]
- NFKB2+RELA complex induces transcription of IKBKE [ExTRI, NTNU.Curated; PMID 15939554]
- NFKB2+RELB complex induces transcription of IKBKE [ExTRI, NTNU.Curated; PMID 15939554]
- REL complex induces transcription of IKBKE [ExTRI, NTNU.Curated; PMID 15939554]
- RELA complex induces transcription of IKBKE [ExTRI, NTNU.Curated; PMID 15939554]
- RELA (Transcription factor p65) induces transcription of IKBKE [ExTRI, NTNU.Curated; PMID 15939554]
- RELA+RELB complex induces transcription of IKBKE [ExTRI, NTNU.Curated; PMID 15939554]
- RELB complex induces transcription of IKBKE [ExTRI, NTNU.Curated; PMID 15939554]
- REL+RELA complex induces transcription of IKBKE [ExTRI, NTNU.Curated; PMID 15939554]
- REL+RELB complex induces transcription of IKBKE [ExTRI, NTNU.Curated; PMID 15939554]
- STAT3 (Signal transducer and activator of transcription 3) induces transcription of IKBKE [ExTRI, KEGG, KEGG-MEDICUS, NTNU.Curated, TRRUST, DoRothEA confidence D; PMID 22330135]
- ZNF382 (Zinc finger protein 382) represses transcription of IKBKE [TRRUST, DoRothEA confidence D; PMID 20682794]
- hsa-miR-155-5p targets the mRNA of IKBKE [miRTarBase, miRecords; PMID 18753206, 19177201, 24151514, 26934326, 19650740]
- hsa-miR-296 targets the mRNA of IKBKE [miRTarBase, miRecords; PMID 22114321]
- Phosphorylation at Tyr153 by EGFR [PhosphoSite, REACH, SIGNOR, Sparser; PMID 27287717, 31733040]
- Dephosphorylation at Ser172 by PPM1A [SIGNOR; PMID 27419230]
- Phosphorylation at Ser172 by IKBKE [KEA, RLIMS-P, Sparser; PMID 10421793, 19307177, 23333767]; IKBKB [REACH, Sparser, dbPTM; PMID 29125880]
- Phosphorylation at Tyr179 by EGFR [PhosphoSite, REACH, RLIMS-P, SIGNOR, Sparser; PMID 27287717, 31733040]
- Phosphorylation at Thr501 by IKBKE [PhosphoSite, SIGNOR; PMID 24882218]
- Binding partners, no direction known: MYL12A [HINT, SPIKE; PMID 14743216, 17353931]; TBKBP1 [HINT, InnateDB, IntAct, SPIKE; PMID 17568778, 21903422, 21931555]; UBC [HINT, SPIKE; PMID 18636086, 19380491]; UCHL1 [HINT, IntAct, SPIKE; PMID 17353931, 32814053, 17145710]

Intercellular roles and location: intracellular, receptor
SIGNOR pathways: COVID-19 Causal Network; Innate Immune Response; SARS-CoV INNATE RESPONSE TO dsRNA; Toll like receptors
NetPath pathways: Tumor necrosis factor (TNF) alpha